Hydrogen sulfide biosynthesis in Rhodopirellula baltica (strain DSM 10527 / NCIMB 13988 / SH1)

Class: Sulfur metabolism

Sub-pathway: sulfite from sulfate
Step 1 of 3: Bifunctional enzyme CysN/CysC, gene cysNC (RB7941), UniProt Q7UMW2, EC 2.7.7.4, 2.7.1.25
  sulfate + ATP + H(+) = adenosine 5'-phosphosulfate + diphosphate [RHEA:18133]
  adenosine 5'-phosphosulfate + ATP = 3'-phosphoadenylyl sulfate + ADP + H(+) [RHEA:24152]
Step 2 of 3: Adenylyl-sulfate kinase, gene cysC (RB6049), UniProt Q7UQW3, EC 2.7.1.25
  adenosine 5'-phosphosulfate + ATP = 3'-phosphoadenylyl sulfate + ADP + H(+) [RHEA:24152]
  Function: Catalyzes the synthesis of activated sulfate.
  Evidence for the pathway: by sequence model
Step 2 of 3: Bifunctional enzyme CysN/CysC, gene cysNC (RB7941), UniProt Q7UMW2, EC 2.7.7.4, 2.7.1.25
  sulfate + ATP + H(+) = adenosine 5'-phosphosulfate + diphosphate [RHEA:18133]
  adenosine 5'-phosphosulfate + ATP = 3'-phosphoadenylyl sulfate + ADP + H(+) [RHEA:24152]
  Function: With CysD forms the ATP sulfurylase (ATPS) that catalyzes the adenylation of sulfate producing adenosine 5'-phosphosulfate (APS) and diphosphate, the first enzymatic step in sulfur assimilation pathway. APS synthesis involves the formation of a high-energy phosphoric-sulfuric acid anhydride bond driven by GTP hydrolysis by CysN coupled to ATP hydrolysis by CysD.
  Function: APS kinase catalyzes the synthesis of activated sulfate.
